Organism: Homo sapiens
Source: HPA subcellular, additional location

Members (3):
- CC2D2A, NDUFA11, PSMD11

Category: Perinuclear theca;Principal piece